APS3 (SGD:S000003561)
Organism: Saccharomyces cerevisiae S288C
Type: Gene Ontology causal activity model

Annotated activities:
- APS3 acts in protein targeting to vacuole [PMID 17895371]
- APS3 has no recorded molecular function [GO_REF:0000015]
- APS3 acts in Golgi to vacuole transport [PMID 9335339]
Other statements:
- APS3 (part of AP-3 adaptor complex) [PMID 9250663]